Pathway figure: Transcriptional and Metabolic Characterization of Feeding Ramie Growth Enhanced by a Combined Application of Gibberellin and Ethrel
Paper: Transcriptional and Metabolic Characterization of Feeding Ramie Growth Enhanced by a Combined Application of Gibberellin and Ethrel. Hongdong Jie, et al. Int J Mol Sci. 2022 Oct;23(19):12025. PMC9570313, F10

Caption: A Schematic Diagram Developed from the Integration of Differentially Expressed Genes (DEGs) and Differentially Accumulated Metabolites (DAMs) in the Phenylpropanoid Pathway in Leaves. Three biological control leaf samples (CK-Y1, CK-Y2, and CK-Y3) and three biological treated leaf samples (C-Y1, C-Y2, and C-Y3) are coded by three squares or rectangles in the order of CK-Y1, CK-Y2, CK-Y3, C-Y1, C-Y2, and C-Y3. The six squares or rectangles were used to create heatmaps. The expression levels of genes and accumulation levels of metabolites in C-Y1, C-Y2, C-Y3, C-Y1, C-Y2, and C-Y3 are coded by colored heatmaps of the six squares or rectangles. PAL, 4CL, CCR, CYP98A, and CAD coded with a red color on each arrow mean that their gene expression levels are upregulated in the treated leaves. HCT coded by a light blue means that its gene expression is reduced. Six metabolite names, which are coded with a red color at end of arrows and included together in a heatmap contained in a dashed box, mean that their levels are increased in the treated leaves.
